Reaction: 2 Aerobactin + FADH2 = 2 aerobactin + FAD + 2 Fe(2+)
Not balanced or not checked.

The same reaction in each source database:
- BiGG: 2 Aerobactin minus Fe3 + Flavin adenine dinucleotide oxidized + 2 Fe2+ mitochondria + 2 H+ = 2 Aerobactin + Flavin adenine dinucleotide reduced

Names: Aerobactin reductase

Source identifiers: BiGG ARBTNR1
MetaNetX MNXR153011
